Pathway: ubiquinone biosynthesis
Organism: Haemophilus ducreyi (strain 35000HP / ATCC 700724)

Class: Cofactor biosynthesis

Member: 4-hydroxybenzoate octaprenyltransferase, gene ubiA (HD_1647), UniProt Q7VL38, EC 2.5.1.39
  all-trans-octaprenyl diphosphate + 4-hydroxybenzoate = 4-hydroxy-3-(all-trans-octaprenyl)benzoate + diphosphate [RHEA:27782]
  Cofactors: Mg(2+)
  Location: Cell inner membrane; Multi-pass membrane protein
  Function: Catalyzes the prenylation of para-hydroxybenzoate (PHB) with an all-trans polyprenyl group. Mediates the second step in the final reaction sequence of ubiquinone-8 (UQ-8) biosynthesis, which is the condensation of the polyisoprenoid side chain with PHB, generating the first membrane-bound Q intermediate 3-octaprenyl-4-hydroxybenzoate.
  Evidence for the pathway: by sequence model
Member: 3-octaprenyl-4-hydroxybenzoate carboxy-lyase, gene ubiD (HD_0197), UniProt Q9RPX1, EC 4.1.1.98
  a 4-hydroxy-3-(all-trans-polyprenyl)benzoate + H(+) = a 2-(all-trans-polyprenyl)phenol + CO2 [RHEA:41680]
  Cofactors: prenylated FMN, Mn(2+)
  Location: Cell membrane; Peripheral membrane protein
  Evidence for the pathway: by sequence model
Member: Ubiquinone/menaquinone biosynthesis C-methyltransferase UbiE, gene ubiE (HD_0719), UniProt P59911, EC 2.1.1.163, 2.1.1.201
  a 2-demethylmenaquinol + S-adenosyl-L-methionine = a menaquinol + S-adenosyl-L-homocysteine + H(+) [RHEA:42640]
  a 2-methoxy-6-(all-trans-polyprenyl)benzene-1,4-diol + S-adenosyl-L-methionine = a 5-methoxy-2-methyl-3-(all-trans-polyprenyl)benzene-1,4-diol + S-adenosyl-L-homocysteine + H(+) [RHEA:28286]
  Function: Methyltransferase required for the conversion of demethylmenaquinol (DMKH2) to menaquinol (MKH2) and the conversion of 2-polyprenyl-6-methoxy-1,4-benzoquinol (DDMQH2) to 2-polyprenyl-3-methyl-6-methoxy-1,4-benzoquinol (DMQH2).
  Evidence for the pathway: by sequence model
Member: Ubiquinone biosynthesis O-methyltransferase, gene ubiG (HD_1750), UniProt Q7VKW2, EC 2.1.1.222, 2.1.1.64
  a 3-demethylubiquinol + S-adenosyl-L-methionine = a ubiquinol + S-adenosyl-L-homocysteine + H(+) [RHEA:44380]
  a 3-(all-trans-polyprenyl)benzene-1,2-diol + S-adenosyl-L-methionine = a 2-methoxy-6-(all-trans-polyprenyl)phenol + S-adenosyl-L-homocysteine + H(+) [RHEA:31411]
  Evidence for the pathway: by sequence model
Regulator: Probable protein kinase UbiB, gene ubiB (HD_0717), UniProt Q7VN62, EC 2.7.-.-
  Location: Cell inner membrane; Single-pass membrane protein
  Function: Is probably a protein kinase regulator of UbiI activity which is involved in aerobic coenzyme Q (ubiquinone) biosynthesis.
